Organism: Pasteurella multocida subsp. multocida str. Pm70
Source: RegPrecise 3
Regulator type: Transcription factor
Regulation mode: activator
Size: 1 genes in 1 operons
Method: comparative genomics reconstruction; positions are relative to the first gene's start codon

Regulated operons:
- czcD. Site: ACCCTGTAATGACTACGGAGT at -63 (score 5.7). Genes: czcD (PM1942): Co/Zn/Cd efflux protein.

Regulon: CadR-PbrR regulon
Biological process: Lead resistance; Cadmium resistance
Effector: Lead ion, (Pb2+); Cadmium, ion (Cd2+)
Regulator family: MerR
Regulator locus tag: PM1941
Regulog: CadR-PbrR - Pasteurellales
